Complex: PPP1CA-PPP1R13L complex
Species: Homo sapiens
Database: CORUM
Description: iASPP–PP1 complex dephosphorylates mitotic CEP55 at Ser436(PMID:29743530).
Synonyms: iASPP–PP1 complex
Functions: dephosphorylation
Purification: coimmunoprecipitation
Reference: PMID 21998301

Subunits (2):
- PPP1CA (protein phosphatase 1 catalytic subunit alpha): Serine/threonine-protein phosphatase PP1-alpha catalytic subunit
- PPP1R13L (protein phosphatase 1 regulatory subunit 13 like): RelA-associated inhibitor
